LINC02506 (Homo sapiens): relations recorded in Comparative Toxicogenomics Database

LINC02506 is affected by aflatoxin B1 [PMID 30157460]; benzo[a]pyrene [PMID 30157460].